Pathway figure: Regulatory mechanisms of tsRNAs
Paper: tsRNAs: Novel small molecules from cell function and regulatory mechanism to therapeutic targets. Tingyu Zong, et al. Cell Prolif. 2021 Mar;54(3):e12977. PMC7941233, F2

Caption: The regulatory mechanisms of tsRNAs. tsRNAs are involved in a variety of biological processes: (A) Regulate rRNA synthesis by acting as a part of the pre‐rRNA splicing complex; (B) Regulate the reverse transcription process of some viral RNAs; (C) Response to the stress by triggering the formation of stress granules; (D) inhibit mRNA translation initiation by connecting with the translation initiation complex; (E) Regulate mRNA stability in canonical miRNA pathway; (F) Regulate mRNA stability in non‐canonical miRNA pathway; (G) Regulate oncogenic mRNA stability. miRNA, microRNA; RISC, ‐induced silencing complex; rRNA, ribosome RNA; RT, reverse transcription; YB‐1, Y‐box binding protein 1
